MNXR142731: Dehydrodolichol reductase (uterus)

Reaction: Dehydrodolichol, human uterine homolog + 10 NADPH = 10 NADP(+) + Dolichol, human uterine homolog
Not balanced or not checked.

The same reaction in each source database:
- BiGG DEDOLR_U (Dehydrodolichol reductase (uterus)): Nicotinamide adenine dinucleotide phosphate + 0.1 Dolichol, human uterine homolog = H+ + Nicotinamide adenine dinucleotide phosphate - reduced + 0.1 Dehydrodolichol, human uterine homolog
